Reaction: UDP = UDP-N-acetyl-alpha-D-glucosamine + an N(4)-{beta-D-GlcNAc-(1->2)-alpha-D-Man-(1->3)-[alpha-D-Man-(1->6)]-beta-D-Man-(1->4)-beta-D-GlcNAc-(1->4)-beta-D-GlcNAc}-L-Asn residue
Not balanced or not checked.
Compounds:
- UDP (MNXM1102128; chebi:58223), C9H11N2O12P2, charge -3, SMILES O=C1C=CN([C@@H]2O[C@H](COP(=O)([O-])OP(=O)([O-])[O-])[C@@H](O)[C@H]2O)C(=O)N1
- UDP-N-acetyl-alpha-D-glucosamine (MNXM1104529; chebi:57705), C17H25N3O17P2, charge -2, SMILES CC(=O)N[C@H]1[C@@H](OP(=O)([O-])OP(=O)([O-])OC[C@H]2O[C@@H](N3C=CC(=O)NC3=O)[C@H](O)[C@@H]2O)O[C@H](CO)[C@@H](O)[C@@H]1O
- an N(4)-{beta-D-GlcNAc-(1->2)-alpha-D-Man-(1->3)-[alpha-D-Man-(1->6)]-beta-D-Man-(1->4)-beta-D-GlcNAc-(1->4)-beta-D-GlcNAc}-L-Asn residue (MNXM729127; chebi:60615), C46H75N5O32*2, charge 0, SMILES [*]N[C@@H](CC(=O)N[C@@H]1O[C@H](CO)[C@@H](O[C@@H]2O[C@H](CO)[C@@H](O[C@@H]3O[C@H](CO[C@H]4O[C@H](CO)[C@@H](O)[C@H](O)[C@@H]4O)[C@@H](O)[C@H](O[C@H]4O[C@H](CO)[C@@H](O)[C@H](O)[C@@H]4O[C@@H]4O[C@H](CO)[C@@H](O)[C@H](O)[C@H]4NC(C)=O)[C@@H]3O)[C@H](O)[C@H]2NC(C)=O)[C@H](O)[C@H]1NC(C)=O)C([*])=O

The same reaction in each source database:
- ModelSEED: UDP-N-acetylglucosamine + 2-N-linked-Glycan = UDP + H+

Names: alpha-1,6-mannosyl-glycoprotein 2-beta-N-acetylglucosaminyltransferase
EC numbers: 2.4.1.143 (alpha-1,6-mannosyl-glycoprotein 2-beta-N-acetylglucosaminyltransferase)
Source identifiers: ModelSEED rxn44597
MetaNetX MNXR185814
